Synthesis of 3,4-DHPEA-EA(P) Derivatives
Oleuropein Aglycone Peracetylated (3,4-DHPEA-EA(P)) Attenuates H2O2-Mediated Cytotoxicity in C2C12 Myocytes via Inactivation of p-JNK/p-c-Jun Signaling Pathway. Monica Nardi, et al. Molecules. 2020 Nov;25(22):5472. PMC7700591, SF1
